Pathway figure: Hippo pathway
Paper: Hippo pathway affects survival of cancer patients: extensive analysis of TCGA data and review of literature. Anello Marcello Poma, et al. Sci Rep. 2018;8:10623. PMC6045671, F1
Candidate Homo sapiens genes, from OCR of the figure and alias matching: FRMD6, STK3, STK4, SAV1, NF2, WWTR1, YAP1, LATS2, LATS1, PTPN14, VGLL4

Caption: Hippo pathway. In orange are kinases, in green coactivators or scaffold proteins and in yellow transcription factors or proteins interacting with transcription factors. Green lines refer to active Hippo pathway, which leads to YAP1-WWTR1 inactivation; red lines relate the TEAD-mediated transcription, when the pathway is inactive.
